MNXR199400: reaction in the MetaNetX namespace

Reaction: a peptidoglycan internal segment with (L-alanyl-gamma-D-glutamyl-meso-2,6-diaminopimelate) tripeptide (MNXM1133943) + glycine (MNXM29) = a peptidoglycan internal segment with (L-alanyl-gamma-D-glutamyl-meso-2,6-diaminopimeloyl-D-glycine) tetrapeptide (MNXM1562753) + H2O (WATER)
Mass and charge balanced.
EC numbers: 3.4

The same reaction in each source database:
- MetaCyc RXN-22576: a peptidoglycan internal segment with (L-alanyl-gamma-D-glutamyl-meso-2,6-diaminopimeloyl-D-glycine) tetrapeptide + H2O => a peptidoglycan internal segment with (L-alanyl-gamma-D-glutamyl-meso-2,6-diaminopimelate) tripeptide + glycine
